MT1A (metallothionein 1A)
Signalling relations curated in SPIKE. Organism: Homo sapiens.

Interacts with: ARRB1 [PMID 16778767]; TP53 (IP) [PMID 16442532]; GNAI1 (IP) [PMID 16778767]; GPR50 [PMID 16778767]